Caption: Main pathways of mycotoxin-induced neurotoxicity in astrocytes and microglia. Mycotoxins could cross the blood–brain barrier (BBB) and activated astrocytes and microglia. Mycotoxins stimulate the generation of reactive oxygen species (ROS) and reactive nitrogen species (RNS), lead to mitochondrial dysfunction (decrease of mitochondrial membrane potential (MMP), increase the ratio of Bax/Bcl-2, ATP depletion, and Ca2+ overload), DNA damage, cell cycle arrest, and apoptosis. The activation of the p53 pathway, MAPK pathway, JAK/STAT pathway, and AKT pathway is involved in mycotoxin-induced apoptosis. In addition, mycotoxin can directly induce necrocytosis.
Paper: Food-Origin Mycotoxin-Induced Neurotoxicity: Intend to Break the Rules of Neuroglia Cells. Xingyao Pei, et al. Oxid Med Cell Longev. 2021;2021:9967334. PMC8492254, F2
Pathway figure: Food-Origin Mycotoxin-Induced Neurotoxicity: Intend to Break the Rules of Neuroglia Cells
